8-O-methylated benzoxazinoid glucoside biosynthesis

Organisms with evidence: not recorded in this copy
Source: PlantCyc 17.0

Identifier: PWY-8076
Pathway class: Toxin Biosynthesis
Part of: superpathway of benzoxazinoid glucosides biosynthesis
Linked pathways: DIMBOA-β-D-glucoside -> DIMBOA-glucoside biosynthesis

Steps:
1. DIMBOA-β-D-glucoside + 2-oxoglutarate + dioxygen => TRIMBOA-β-D-glucoside + succinate + CO2 (EC 1.14.11; RXN-20783)
   no enzyme is linked to this step in the database
2. S-adenosyl-L-methionine + TRIMBOA-β-D-glucoside => S-adenosyl-L-homocysteine + DIM2BOA-β-D-glucoside + H+ (EC 2.1.1; RXN-20781)
   no enzyme is linked to this step in the database
3. S-adenosyl-L-methionine + DIM2BOA-β-D-glucoside => S-adenosyl-L-homocysteine + HDM2BOA-glucoside + H+ (EC 2.1.1; RXN-20782)
   no enzyme is linked to this step in the database
